Tetrahydrofolate interconversion in Candida albicans (strain SC5314 / ATCC MYA-2876) (Yeast)

Class: One-carbon metabolism

Member: Serine hydroxymethyltransferase, cytosolic, gene SHM2 (CAALFM_C603760CA), UniProt O13426, EC 2.1.2.1
  (6R)-5,10-methylene-5,6,7,8-tetrahydrofolate + glycine + H2O = (6S)-5,6,7,8-tetrahydrofolate + L-serine [RHEA:15481]
  Cofactors: pyridoxal 5'-phosphate
  Location: Cytoplasm
